C11orf68
Organism: Homo sapiens
Identifier: Q9H3H3
Protein name: UPF0696 protein C11orf68

Regulation collected from pathway and interaction resources:
- Binding partners, no direction known: EIF4H [HPRD, HuRI, IntAct, SPIKE; PMID 16189514, 25416956, 31515488, 17145710]; SH3GL3 [HPRD, SPIKE; PMID 16169070, 17145710]

Intercellular roles and location: intracellular